Cops6: innate immunity interactions
Curated in InnateDB. Organism: Mus musculus.

CUL1 interacts with Cops6 (physical association). affinity chromatography technology, fibroblast, embryonic fibroblast cell line, PMID 11337588